Pinosylvin biosynthesis in Pinus strobus (Eastern white pine)

Class: Phytoalexin biosynthesis

Member: Pinosylvin synthase 1, gene STS1, UniProt P48407, EC 2.3.1.146
  (E)-cinnamoyl-CoA + 3 malonyl-CoA + 3 H(+) = (E)-pinosylvin + 4 CO2 + 4 CoA [RHEA:12552] PMID:7698342
  3-phenylpropanoyl-CoA + 3 malonyl-CoA + 3 H(+) = dihydropinosylvin + 4 CO2 + 4 CoA [RHEA:46096] PMID:7698342
  Location: Cytoplasm
Member: Pinosylvin synthase 2, gene STS2, UniProt P48408, EC 2.3.1.146
  (E)-cinnamoyl-CoA + 3 malonyl-CoA + 3 H(+) = (E)-pinosylvin + 4 CO2 + 4 CoA [RHEA:12552] PMID:7698342
  3-phenylpropanoyl-CoA + 3 malonyl-CoA + 3 H(+) = dihydropinosylvin + 4 CO2 + 4 CoA [RHEA:46096] PMID:7698342
  Location: Cytoplasm
  Function: Catalyzes the production of pinosylvin from cinnamoyl-CoA and malonyl-CoA, and dihydropinosylvin from dihydrocinnamoyl-CoA.
